Autophagy
KEGG network variation map nt06413, Homo sapiens
Category: Disease view; NDD signaling

[Members]
* C9orf72-mediated autophagy initiation (N01142): RAB1A -> (C9orf72+WDR41+SMCR8) -> ULK1_complex
* Mutation-inactivated C9orf72 to C9orf72-mediated autophagy initiation (N01143): RAB1A // (C9orf72*+WDR41+SMCR8) // (ULK1+RB1CC1+ATG101+ATG13)
* Autophagy-vesicle nucleation/elongation/maturation, mTORC1-PI3KC3-C1 (N00155): mTORC1 -> ULK1_complex -> PI3KC3-C1
* Mutation-inactivated ATXN3 to autophagy-vesicle nucleation (N00962): ATXN3* // (BECN1+PIK3C3+ATG14+PIK3R4+AMBRA1)
* Mutation-caused aberrant Htt to autophagy-vesicle nucleation (N00993): HTT* -| (BECN1+PIK3C3+ATG14+PIK3R4+AMBRA1) -> PI3P
